# hydroxycinnamoyl-CoA:5-hydroxyanthranilate N-hydroxycinnamoyltransferase
KEGG reaction R12737

## Equation
Caffeoyl-CoA + 5-Hydroxyanthranilate <=> Avenanthramide C + CoA

## Compounds
  CoA (C00010, C21H36N7O16P3S)
  Caffeoyl-CoA (C00323, C30H42N7O19P3S)
  5-Hydroxyanthranilate (C22371, C7H7NO3)
  Avenanthramide C (C22372, C16H13NO6)

## Substrate-product pairs
  CoA / Caffeoyl-CoA (RC00004)

## Enzymes
  hydroxycinnamoyl-CoA:5-hydroxyanthranilate N-hydroxycinnamoyltransferase (EC 2.3.1.302)
